SynGO synapse annotation of Vti1a
GO-CAM causal activity model. Organism: Rattus norvegicus.
Rationale: Fig. 5: In this study, Rizzoli et al show, using an in-vitro fusion assay, that the ATP-dependent fusion between neuronal endocytic vesicles and PC12-derived acceptor membranes is inhibited by recombinant endosomal proteins, such as syntaxin 6, syntaxin 13 and VAMP4. To further prove the specific involvement of endosomal SNAREs in the fusion reaction, the authors incubate neuronal and PC12 organelles with bacterial toxins (botulinum C1 and tetanus toxin), which cleave exocytotic SNAREs (synaptobrevin 2 and syntaxin 1, verified by Western blotting), but do not inhibit the reaction. Thus, the results suggest that syntaxin 6, syntaxin 13 and vamp4 are the endosomal SNAREs required for the fusion of SVs to early endosomes.. Experimental description: Neuronal organelles used int he study were prepared fro rat brains, as stated in M&M: Synaptic vesicles were prepared as described (21). Synaptosomes were prepared from adult rats by discontinuous Ficoll gradient centrifugation (44). -Species origin of Vti1a traced back to is rat via blast of primer sequence (AAAGAAGCTTT[CAGCGGTTTTGGATGATTCTTCG])

Annotated activities:
1. activity of Vti1a [cell fractionation, cell-based assay, genetically encoded fluorescent electrophysiology assay, microscopy, over expression analysis: PMID 17004320]
   part of: synaptic vesicle to endosome fusion (occurs in brain) [PMID 17004320]

Gene products: Vti1a